MNXR200856: reaction in the MetaNetX namespace

Reaction: novofumigatonin + CO2 + succinate + H2O = fumigatonoid C + 2-oxoglutarate + O2
Mass and charge balanced.
Compounds:
- novofumigatonin (MNXM1119497; chebi:156460), C25H34O8, charge 0, SMILES C[C@H]1CC[C@H]2C(C)(C)OC(=O)C=C[C@]2(CO)[C@]12C[C@]1(C)[C@@H](C)[C@H]3C(=O)O[C@@]4(C)O[C@@]1(O[C@@H]34)O2
- CO2 (MNXM13; chebi:16526), CO2, charge 0, SMILES O=C=O
- succinate (MNXM25; chebi:30031), C4H4O4, charge -2, SMILES O=C([O-])CCC(=O)[O-]
- H2O (WATER; mnx:WATER), H2O, charge 0, SMILES [H]O[H]
- fumigatonoid C (MNXM1128839; chebi:167689), C25H36O8, charge 0, SMILES C[C@H]1CC[C@H]2C(C)(C)OC(=O)CC[C@@]23CO[C@]24O[C@]5(C)OC(=O)[C@@H]([C@@H]5O)[C@H](C)[C@@]2(C)C[C@]13O4
- 2-oxoglutarate (MNXM1368744; chebi:16810), C5H4O5, charge -2, SMILES O=C([O-])CCC(=O)C(=O)[O-]
- O2 (MNXM735438; chebi:15379), O2, charge 0, SMILES O=O

The same reaction in each source database:
- Rhea 67104: fumigatonoid C + 2-oxoglutarate + O2 = novofumigatonin + succinate + CO2 + H2O
